MIBiG BGC0001672: monobactam

Organism: [Flexibacter] sp. ATCC 35103 (NCBI taxon 1937528)
Biosynthetic class: NRPS, Type I
Locus: KY502195.1
Annotation: completeness unknown, quality questionable.

Compounds
- monobactam: C13H17N5O8S2, 435.0519 Da; SMILES C[C@H]1[C@@H](C(=O)N1S(=O)(=O)[O-])NC(=O)/C(=N\OC(C)(C)C(=O)O)/C2=CSC(=N2)[NH3+]

Genes, in cluster order
- FlavM3h (AQX14498.1; 210 aa, - strand): adenylyl-sulfate kinase (APSK)
- FlavM3g (AQX14500.1; 292 aa, - strand): sulfotransferase
- FlavM3f (AQX14497.1; 2458 aa, - strand): monobactam NRPS scaffold 4. predicted role: biosynthetic; domain order Condensation_LCL - AMP-binding - PCP - Condensation_DCL - AMP-binding - PCP
- FlavM3e (AQX14496.1; 296 aa, - strand): penicillin binding transpeptidase. predicted role: resistance
- FlavM3d (AQX14495.1; 2375 aa, - strand): monobactam NRPS scaffold 3. predicted role: biosynthetic; domain order Condensation_LCL - AMP-binding - PCP - Condensation_LCL - FkbH - PCP
- FlavM3c (AQX14494.1; 632 aa, - strand): monobactam CAS + adolase (Class II). predicted role: biosynthetic, additional; domain order TauD
- FlavM3b (AQX14493.1; 1599 aa, - strand): monobactam NRPS scaffold 2. predicted role: biosynthetic; domain order Condensation_LCL - AMP-binding - PCP - Condensation_LCL
- FlavM3a (AQX14499.1; 1633 aa, - strand): monobactam NRPS scaffold 1. predicted role: biosynthetic; domain order AMP-binding - PCP - Condensation_LCL - AMP-binding - PCP

References: url:https://macsphere.mcmaster.ca/bitstream/11375/22190/2/Walker_Chelsea_G_finalsubmission2017June_MasterofScience.pdf